ALG2, GDP-Man:Man(1)GlcNAc(2)-PP-dolichol alpha-1,3-mannosyltransferase (Saccharomyces cerevisiae S288c)

Lipid-related gene in the LIPID MAPS Proteome Database (LMP007263). Gene ID 852815. UniProt P43636.

Synonyms: -
EC Number: 2.4.1.132
Catalytic Activity: GDP-D-mannose + D-Man-alpha-(1->3)-D-Man-beta- (1->4)-D-GlcNAc-beta-(1->4)-D-GlcNAc-diphosphodolichol = GDP + D- Man-alpha-(1->3)-(D-Man-alpha-(1->6))-D-Man-beta-(1->4)-D-GlcNAc- beta-(1->4)-D-GlcNAc-diphosphodolichol
Catalytic Activity: GDP-D-mannose + D-Man-alpha-(1->3)-D-Man-beta- (1->4)-D-GlcNAc-beta-(1->4)-D-GlcNAc-diphosphodolichol = GDP + D- Man-alpha-(1->3)-(D-Man-alpha-(1->6))-D-Man-beta-(1->4)-D-GlcNAc- beta-(1->4)-D-GlcNAc-diphosphodolichol. {ECO:0000269 PubMed:16878994}.
Catalytic Activity: GDP-D-mannose + D-Man-beta-(1->4)-D-GlcNAc- beta-(1->4)-D-GlcNAc-diphosphodolichol = GDP + D-Man-alpha-(1->3)- D-Man-beta-(1->4)-D-GlcNAc-beta-(1->4)-GlcNAc-diphosphodolichol
Catalytic Activity: GDP-D-mannose + D-Man-beta-(1->4)-D-GlcNAc- beta-(1->4)-D-GlcNAc-diphosphodolichol = GDP + D-Man-alpha-(1->3)- D-Man-beta-(1->4)-D-GlcNAc-beta-(1->4)-GlcNAc-diphosphodolichol. {ECO:0000269 PubMed:16878994}.
Function: Mannosylates Man(2)GlcNAc(2)-dolichol diphosphate and Man(1)GlcNAc(2)-dolichol diphosphate to form Man(3)GlcNAc(2)- dolichol diphosphate
Function: Mannosylates Man(2)GlcNAc(2)-dolichol diphosphate and Man(1)GlcNAc(2)-dolichol diphosphate to form Man(3)GlcNAc(2)- dolichol diphosphate. {ECO:0000269 PubMed:16878994}.
Pathway: Protein modification; protein glycosylation.
Similarity: Belongs to the glycosyltransferase group 1 family. Glycosyltransferase 4 subfamily
Similarity: Belongs to the glycosyltransferase group 1 family. Glycosyltransferase 4 subfamily. {ECO:0000305}.
Subcellular Location: Endoplasmic reticulum membrane ; Multi-pass membrane protein .
Subcellular Location: Endoplasmic reticulum membrane {ECO:0000269 PubMed:15044395}; Multi-pass membrane protein {ECO:0000269 PubMed:15044395}.
Subunit: Interacts with ALG1
Subunit: Interacts with ALG1. {ECO:0000269 PubMed:15044395}.
KEGG pathways: Metabolic pathways; N-Glycan biosynthesis; N-glycan precursor biosynthesis; Various types of N-glycan biosynthesis
Reactome pathways: Asparagine N-linked glycosylation; Biosynthesis of the N-glycan precursor (dolichol lipid-linked oligosaccharide, LLO) and transfer to a nascent protein; Metabolism of proteins; Post-translational protein modification
GO function: GDP-Man:Man1GlcNAc2-PP-Dol alpha-1,3-mannosyltransferase activity (IDA); glycolipid 6-alpha-mannosyltransferase activity (IDA)
GO process: mannosylation (IDA); oligosaccharide-lipid intermediate biosynthetic process (IDA); protein glycosylation (IEA)
GO component: endoplasmic reticulum (IC); endoplasmic reticulum membrane (TAS); integral component of membrane (IEA)
Domains: ALG2; Glyco_trans_4_N; Glycosyl transferase, family 1